Pathway figure: Cyclooxygenase pathway of the arachidonate cascade
Paper: The crucial roles of inflammatory mediators in inflammation: A review. L. A. Abdulkhaleq, et al. Vet World. 2018 May;11(5):627-635. PMC5993766, F1
Possible Homo sapiens genes, matched automatically to the figure's text: COX7A1, COX17, AKR1C3, PTGIS, COX7A2, HPGDS, COX8A, COX6A2, COX10, COX7B, COX6A1, TBXAS1, COX6B1, COX5A, COX11, COX6B2, COX4I1, COX7B2, COX5B, COX4I2, COX15, COX8C

Caption: The cyclooxygenase pathway of the arachidonate cascade. In response to chemical and mechanical stimuli, arachidonic acid, a 20-carbon fatty acid with four double bonds (20:4), is released from membrane phospholipids by phospholipase A2. Prostaglandin endoperoxide H2 synthase (PGHS) catalyzes the bis-oxygenation of free AA into the unstable endoperoxide PGG2 and the reduction of PGG2 into PGH2, by the coordinated activity of the cyclooxygenase (COX) and the peroxidase domain (POX). PGH2 is further metabolized by cell-specific terminal isomerases and reductases to yield prostanoids. TXS, thromboxane (Tx) A2 synthase; PGDS, prostaglandin (PG) D2 synthase; PGES, prostaglandin (PG) E2 synthase; PGFS, prostaglandin (PG) F2a synthase; PGIS, prostaglandin (PG) I2 synthase. TXA2 and PGI2 are unstable metabolites and hydrolyzed within minutes from their synthesis into the inactive metabolites, TxB2 and 6-keto-PGF1α (Adapted from[]).
